Functional roles, each with the reactions it catalyses.

DNA topoisomerase I (EC 5.99.1.2)
  (nothing) <=> DNA replication (rxn13783)
Single-stranded DNA-binding protein
  (nothing) <=> DNA replication (rxn13783)

The SEED subsystem above is pVir Plasmid of Campylobacter.
Class: Virulence > Invasion and intracellular resistance